GAN: pathway-derived functional interactions
Reactome functional interaction network. Organism: Homo sapiens.

GAN is acted on by [catalysis] COPS2, COPS3, COPS4, COPS5, COPS6, COPS7A, COPS7B, COPS8, GPS1.
GAN is functionally linked, without direction, to [same complex, shared input] CAND1, CCDC22, COMMD1, NEDD8, UBE2M.
GAN is functionally linked, without direction, to [same complex] CUL3, RBX1.